Proposed molecular mechanisms of apoptosis and autophagy induced by BOS-93 in A549 cells
BOS-93, a novel bromophenol derivative, induces apoptosis and autophagy in human A549 lung cancer cells via PI3K/Akt/mTOR and MAPK signaling pathway. Chuanlong Guo, et al. Exp Ther Med. 2019 May;17(5):3848-3858. PMC6447907, F8

The proposed molecular mechanisms of apoptosis and autophagy induced by BOS-93 in A549 cells. BOS-93, 3-(3-bromo-5-methoxy-4-(3-(piperidin-1-yl)propoxy)benzylidene)-N-(4-bromophenyl)-2-oxoindoline-5-sulfonamide; CDK, cyclin-dependent kinase; ROS, reactive oxygen species; ERK, extracellular signal-regulated kinase; PARP, poly ADP ribose polymerase; PI3K, phosphoinositide 3-kinase; Akt, protein kinase B; mTOR, mechanistic target of rapamycin; LC3, light chain 3.

Possible Mus musculus genes, matched automatically to the figure's text: Br, Cdk4, Mtor
